Reaction: UDPglucuronate + trans-Androsterone <-> UDP + trans-Androsterone beta-D-glucuronide (SABIO-RK)

Homo sapiens: glucuronosyltransferase (EC 2.4.1.17), UGT1A4 (P22310). Source: UDP-glucuronosyltransferase 1A4 polymorphisms in a Japanese population and kinetics of clozapine glucuronidation (PMID 15708967).
  - trans-Androsterone + UDPglucuronate => UDP + trans-Androsterone beta-D-glucuronide; tissue liver; rate law Michaelis-Menten; recombinant; pH 8.4, 37 °C; Vmax 1.788e-09 mol s^-1 g^-1, concentration(unknown compound) 1 to 1.5 mg/ml, concentration(trans-Androsterone) 0 to 0.0005 M, concentration(UDPglucuronate) 0.0005 M, Km(trans-Androsterone) 0.0002547 M
  - UDPglucuronate + trans-Androsterone => trans-Androsterone beta-D-glucuronide + UDP; tissue liver